Pathway figure: The biosynthetic pathway of phytosterol involving sterol C24-methyltransferase 1 (SMT1) gene and sterol C24-methyltransferase 2 (SMT2) gene
Paper: Molecular cloning and functional identification of sterol C24-methyltransferase gene from Tripterygium wilfordii. Hongyu Guan, et al. Acta Pharm Sin B. 2017 Sep;7(5):603-609. PMC5595292, Figure 1

Caption: The biosynthetic pathway of phytosterol involving sterol C24-methyltransferase 1 (SMT1) gene and sterol C24-methyltransferase 2 (SMT2) gene. ​3-Hydroxy-3-methylglutary CoA (HMG-CoA); 3-hydroxy-3-methyl glutaryl coenzyme A reductase (HMGR); mevalonate pathway (MVA); isopenteny pyrophosphate (IPP); dimethylally pyrophosphate (DMAPP); gerqnyl pyphosphate (GPP); famesyl pyrophosphate (FPP); squalene synthase (SQS); squalene (SQ); squalene epoxidase (SQE); cycloartenol synthase 1 (CAS1).
